COX6B1 (cytochrome c oxidase subunit VIb polypeptide 1 (ubiquitous))
Signalling relations curated in SPIKE. Organism: Homo sapiens.

Interacts with: NELFCD (IP) [PMID 17353931]; CYB5R1 (IP) [PMID 16713569]